gallate degradation II (MetaCyc pathway; reactions matched in BKMS-react)

1. 2-oxo-2H-pyran-4,6-dicarboxylate + H2O = (1E)-4-oxobut-1-ene-1,2,4-tricarboxylate
   enzyme: 2-pyrone-4,6-dicarboxylate lactonase (EC 3.1.1.57)
   note: natural substrates
   ids: KEGG R04277; MetaCyc RXN-2462; BRENDA BR47925
2. 2-hydroxy-4-oxobutane-1,2,4-tricarboxylate = (1E,3E)-4-hydroxybuta-1,3-diene-1,2,4-tricarboxylate + H2O
   enzyme:  (EC 4.2.1); 4-oxalomesaconate hydratase (EC 4.2.1.83)
   note: natural substrates
   ids: KEGG R04399; MetaCyc RXN-2463; BRENDA BR48332,BS429677
3. 4-carboxy-4-hydroxy-2-oxoadipate = oxaloacetate + pyruvate
   enzyme: 4-hydroxy-4-methyl-2-oxoglutarate aldolase (EC 4.1.3.17) [Saccharomyces cerevisiae S288C YER010C; Arabidopsis thaliana At3g02770, At5g16450, At5g56260]; 4-carboxy-4-hydroxy-2-oxoadipate aldolase (EC 4.1.3.B3)
   note: natural substrates
   ids: KEGG R00350; MetaCyc RXN-2464; SABIO-RK 823; BRENDA BR49932
4. gallic acid + O2 = 2-pyrone-4,6-dicarboxylic acid + H2O
   enzyme:  (EC 1.13.11); protocatechuate 3,4-dioxygenase (EC 1.13.11.3); protocatechuate 4,5-dioxygenase (EC 1.13.11.8)
   note: natural substrates
   ids: KEGG R03549; MetaCyc RXN-11861; BRENDA BS417952
5. (1E)-4-oxobut-1-ene-1,2,4-tricarboxylate = (1E,3E)-4-hydroxybuta-1,3-diene-1,2,4-tricarboxylate
   enzyme: 4-oxalomesaconate tautomerase (EC 5.3.2.8)
   note: natural substrates
   ids: KEGG R07839; MetaCyc RXN-9983; BRENDA BR49625
Gene names in square brackets are Swiss-Prot proteins with that EC number.